Pathway figure: Steroid hormone synthesis and endogenous oestrogen metabolism in humans
Paper: CYP3A7*1C allele is associated with reduced levels of 2-hydroxylation pathway oestrogen metabolites. Deepti Sood, et al. Br J Cancer. 2017 Jan 31;116(3):382-388. PMC5294487, F1
Text mining of the figure suggests these Homo sapiens genes: CYP11A1, CYP17A1, CYP19A1, CYP3A4, CYP1A1, COMT

Caption: Steroid hormone synthesis and endogenous oestrogen metabolism in humans. The 14 oestrogen metabolites (EMs) formed by hydroxylation of parent oestrogens (E1 and E2), at the 2-, 4- and 16α-positions of the carbon ring that were measured are shown within the red box. Enzymes (cytochrome P450 (CYPs) and catechol O-methyltransferase (COMT)) involved in oestrogen metabolism are in red. E1G, measured in our previous analysis (), is an E1 conjugate present in urine. The E1 measured in this analysis (after hydrolysis of glucuronide and sulphate conjugates in the first step of the LC-MS/MS protocol) is highly correlated with E1G (Spearman's correlation, ρ=0.70, P<0.0001). Abbreviations: E1=oestrone; E2=estradiol; 2-OHE1=2-hydroxyestrone; 2-OHE2= 2-hydroxyestradiol; 2-MeOE1=2-methoxyestrone; 2-MeOE2=2-methoxyestradiol; 3-MeoE1=2-hydroxyestrone-3-methyl ether; 4-OHE1=4-hydroxyestrone; 4-MeOE1=4-methoxyestrone; 4-MeOE2=4-methoxyestradiol; 16α-OHE1=16α-hydroxyestrone; E3=estriol; 16-KetoE2=16-ketoestradiol; 17-epiE3=17-epiestriol and 17β-HSD=17β-hydroxysteroid.
